MNXR165025: reaction in the MetaNetX namespace

Reaction: a [1-Cys-peroxiredoxin]-L-cysteine (MNXM1089649) + glutathione disulfide (MNXM1371191) = a [1-Cys-peroxiredoxin]-(glutathion-S-yl)-L-cysteine (MNXM1089650) + glutathione (MNXM490899)
Mass and charge balanced.
Compounds:
- a [1-Cys-peroxiredoxin]-L-cysteine (MNXM1089649; metacycM:1-Cys-Peroxiredoxin-L-cysteine), C3H5NOS*2, charge 0, SMILES [*]N[C@@H](CS)C([*])=O
- glutathione disulfide (MNXM1371191; chebi:58297), C20H30N6O12S2, charge -2, SMILES [NH3+][C@@H](CCC(=O)N[C@@H](CSSC[C@H](NC(=O)CC[C@H]([NH3+])C(=O)[O-])C(=O)NCC(=O)[O-])C(=O)NCC(=O)[O-])C(=O)[O-]
- a [1-Cys-peroxiredoxin]-(glutathion-S-yl)-L-cysteine (MNXM1089650; metacycM:1-Cys-Peroxiredoxin-S-S-G), C13H19N4O7S2*2, charge -1, SMILES [*]N[C@@H](CSSC[C@H](NC(=O)CC[C@H]([NH3+])C(=O)[O-])C(=O)NCC(=O)[O-])C([*])=O
- glutathione (MNXM490899; chebi:57925), C10H16N3O6S, charge -1, SMILES [NH3+][C@@H](CCC(=O)N[C@@H](CS)C(=O)NCC(=O)[O-])C(=O)[O-]

The same reaction in each source database:
- MetaCyc RXN-20696: a [1-Cys-peroxiredoxin]-(glutathion-S-yl)-L-cysteine + glutathione => a [1-Cys-peroxiredoxin]-L-cysteine + glutathione disulfide
